ADP (Saccharomyces cerevisiae): relations recorded in KEGG
Pathway Commons derived these pairs by rule from the database's reactions. Any PMIDs belong to those reactions, and may not test the pair.

ADP reacts with 2-deoxy-D-ribose 5-phosphate; D-Glucosamine phosphate; Ribose 5-phosphate.